UVRAG: innate immunity interactions
Curated in InnateDB. Organism: Homo sapiens.

BECN1 interacts with UVRAG (physical association). anti tag coimmunoprecipitation, epithelial cell, embryonic kidney cell line, PMID 18843052; tandem affinity purification, epithelial cell, breast adenocarcinoma cell line, PMID 19270696; anti tag coimmunoprecipitation, epithelial cell, breast adenocarcinoma cell line, PMID 19270696; two hybrid, PMID 19270696; tandem affinity purification, epithelial cell, osteosarcoma cell line, PMID 19050071; anti tag coimmunoprecipitation, epithelial cell, embryonic kidney cell line, PMID 19050071; affinity chromatography technology, PMID 20562859; two hybrid, PMID 22081109; affinity chromatography technology, PMID 19270696; affinity chromatography technology, PMID 18843052; affinity chromatography technology, PMID 19050071
BECN1 physically interacts with UVRAG (physical interaction). pull down, PMID 19050071; isothermal titration calorimetry, PMID 18641390; anti tag coimmunoprecipitation, PMID 19050071; two hybrid, PMID 19270696; pull down, PMID 18641390
Complex of 3 interactors (physical association). anti tag coimmunoprecipitation, epithelial cell, embryonic kidney cell line, PMID 19270696
Complex of 3 interactors (physical association). coimmunoprecipitation, epithelial cell, embryonic kidney cell line, PMID 18843052
Complex of 5 interactors (physical association). coimmunoprecipitation, epithelial cell, embryonic kidney cell line, PMID 19270696
Complex of 9 interactors (physical association). anti tag coimmunoprecipitation, monocyte, peripheral blood, PMID 22423967
UVRAG interacts with PIK3C3 (physical association). anti tag coimmunoprecipitation, epithelial cell, embryonic kidney cell line, PMID 18843052; affinity chromatography technology, PMID 20562859; affinity chromatography technology, PMID 24980960; affinity chromatography technology, PMID 18843052
UVRAG interacts with SH3GLB1 (physical association). anti tag coimmunoprecipitation, epithelial cell, embryonic kidney cell line, PMID 17891140